Reaction class: C8x-C8y:*-N5x:C8x+C8y-C8y+C8y; C8x-C8y:*-O2x:C8x+C8x-C8x+C8y; C8y-C8y:*-*:C8x+C8y+O1a-C8x+C8y+O5x
KEGG reaction class RC02141 (atom-type changes at the reaction centre, the different atoms and the matched atoms)

Substrate-product pairs:
  3-Hydroxyanthranilate / Cinnavalininate

Reactions:
  2 3-Hydroxyanthranilate + 4 Oxygen <=> Cinnavalininate + 2 Superoxide + 2 Hydrogen peroxide + 2 H+ (R02670)
